wnt2bb (ZFIN:ZDB-GENE-060824-6)
Organism: Danio rerio
Type: Gene Ontology causal activity model

Annotated activities:
- wnt2bb acts causally upstream of or within pancreas development [PMID 23720049]
- wnt2bb acts causally upstream of or within swim bladder development [PMID 21771809]
- wnt2bb acts causally upstream of or within gallbladder development [PMID 22313811]
- wnt2bb acts causally upstream of or within common bile duct development [PMID 21771809]
- wnt2bb acts causally upstream of or within hepatocyte proliferation [PMID 21771809]
- wnt2bb acts causally upstream of or within angiogenesis [PMID 22007135]
- wnt2bb acts causally upstream of or within hepatic duct development [PMID 22313811]
- wnt2bb acts causally upstream of or within liver development [PMID 21771809]
- wnt2bb acts causally upstream of or within hepaticobiliary system development [PMID 23720049]